References for The Mitosomal β-Barrel Outer Membrane Protein of 30 kDa (MBOMP30) Family (TC 9.B.233)
============================================================

Santos, H.J., K. Imai, T. Makiuchi, K. Tomii, P. Horton, A. Nozawa, M. Ibrahim, Y. Tozawa, and T. Nozaki. (2015). A novel Mitosomal β-barrel Outer Membrane Protein in Entamoeba. Sci Rep 5: 8545.